Isopentenyl diphosphate biosynthesis via DXP pathway in Leptospira borgpetersenii serovar Hardjo-bovis (strain JB197)

Class: Isoprenoid biosynthesis

Sub-pathway: isopentenyl diphosphate from 1-deoxy-D-xylulose 5-phosphate
Step 1 of 6: 1-deoxy-D-xylulose 5-phosphate reductoisomerase, gene dxr (LBJ_0910), UniProt Q04U66, EC 1.1.1.267
  1-deoxy-D-xylulose 5-phosphate + NADPH + H(+) => 2-C-methyl-D-erythritol 4-phosphate + NADP(+) [RHEA:13717]
  Cofactors: Mg(2+), Mn(2+)
  Function: Catalyzes the NADPH-dependent rearrangement and reduction of 1-deoxy-D-xylulose-5-phosphate (DXP) to 2-C-methyl-D-erythritol 4-phosphate (MEP).
  Evidence for the pathway: by sequence model
Step 2 of 6: 2-C-methyl-D-erythritol 4-phosphate cytidylyltransferase, gene ispD (LBJ_0280), UniProt Q04VR0, EC 2.7.7.60
  2-C-methyl-D-erythritol 4-phosphate + CTP + H(+) = 4-CDP-2-C-methyl-D-erythritol + diphosphate [RHEA:13429]
  Function: Catalyzes the formation of 4-diphosphocytidyl-2-C-methyl-D-erythritol from CTP and 2-C-methyl-D-erythritol 4-phosphate (MEP).
  Evidence for the pathway: by sequence model
Step 4 of 6: 2-C-methyl-D-erythritol 2,4-cyclodiphosphate synthase, gene ispF (LBJ_0323), UniProt Q04VM3, EC 4.6.1.12
  4-CDP-2-C-methyl-D-erythritol 2-phosphate = 2-C-methyl-D-erythritol 2,4-cyclic diphosphate + CMP [RHEA:23864]
  Cofactors: a divalent metal cation
  Function: Involved in the biosynthesis of isopentenyl diphosphate (IPP) and dimethylallyl diphosphate (DMAPP), two major building blocks of isoprenoid compounds. Catalyzes the conversion of 4-diphosphocytidyl-2-C-methyl-D-erythritol 2-phosphate (CDP-ME2P) to 2-C-methyl-D-erythritol 2,4-cyclodiphosphate (ME-CPP) with a corresponding release of cytidine 5-monophosphate (CMP).
  Evidence for the pathway: by sequence model
Step 5 of 6: 4-hydroxy-3-methylbut-2-en-1-yl diphosphate synthase (flavodoxin), gene ispG (LBJ_0737), UniProt Q04UL2, EC 1.17.7.3
  (2E)-4-hydroxy-3-methylbut-2-enyl diphosphate + oxidized [flavodoxin] + H2O + 2 H(+) = 2-C-methyl-D-erythritol 2,4-cyclic diphosphate + reduced [flavodoxin] [RHEA:43604]
  Cofactors: [4Fe-4S] cluster
  Evidence for the pathway: by sequence model
